dihydroptychantol A
Homo sapiens, Comparative Toxicogenomics Database, MeSH C539241

Dihydroptychantol A results in decreased expression of protein:
- CCNB1, TP53 (PMID 21185854)

Dihydroptychantol A results in increased expression of mRNA:
- CDKN1A, TP53 (PMID 21185854)

Dihydroptychantol A results in increased expression of protein:
- CDKN1A (PMID 21185854)

Interactions in context:
- dihydroptychantol A results in increased phosphorylation of and results in increased localization of TP53 protein (PMID 21185854)
